Type: protein
Organism: Homo sapiens

Curated causal relations that act on it:
1. 1,2-diacyl-sn-glycerol (small molecule) up-regulates the activity of [this protein] by binding.
  Evidence (PMID 14967450; Homo sapiens; PKCs (PRKCA, PRKCB and PRKCG) are activated by calcium and diacylglycerol (DAG) in the presence of phosphatidylserine.): The molecular requirements for diacylglycerol (dag) and calcium (ca2+) to promote pkc membrane translocation, the hallmark of pkc activation, have been clarified.
2. SRC (Proto-oncogene tyrosine-protein kinase Src) up-regulates [this protein] by phosphorylation at Tyr334 (RLFFVIEyVNGGDLM), Tyr280 (LKKTDRIyAMKVVKK), Tyr265 (RVIGRGSyAKVLLVR).
  Evidence (PMID 11713277; Homo sapiens): Nerve growth factor stimulates multisite tyrosine phosphorylation and activation of the atypical protein kinase c's via a src kinase pathway. tyrosine 256, 271, and 325 were identified as major sites phosphorylated by src in the catalytic domain.
3. RAB2A (Ras-related protein Rab-2A) down-regulates the activity of [this protein] by binding.
  Evidence (PMID 14570876; Homo sapiens, HeLa cell): Rab2 Binds to the PKCι/λ Regulatory Domain and Inhibits PKCι/λ-dependent GAPDH Phosphorylation
4. VCB-Cul2 (complex: VHL, RBX1, CUL2, ELOC, ELOB) destabilizes [this protein] by polyubiquitination.
  Evidence (PMID 11574546; Homo sapiens, HEK-293 cell): The von Hippel-Lindau tumor-suppressor protein (pVHL) forms a protein complex (VCB-Cul2) with elongin C, elongin B, Cul-2, and Rbx1, which functions as a ubiquitin-protein ligase (E3). The alpha-subunits of the hypoxia-inducible factors have been identified as targets for the VCB-Cul2 ubiquitin ligase. we show that PKClambda can be ubiquitinated in vitro in a cell-free ubiquitination assay using purified recombinant components including VCB-Cul2. Given the known function of aPKC in the regulation of cell polarity and cell growth, PKClambda may be a target of pVHL in its function as a tumor suppressor.Degradation of the Ubiquitin-conjugated Active Form of PKCλ Is Blocked by a Proteasome Inhibitor in Vivo

Regulated entity: PRKCI
Identifier: P41743
Protein name: Protein kinase C iota type